Regulated entity: H1-2
Type: protein
Organism: Homo sapiens
Identifier: P16403
Protein name: Histone H1.2

Curated causal relations that act on it:
- ITCH (E3 ubiquitin-protein ligase Itchy homolog) up-regulates the activity of H1-2 by polyubiquitination at Lys46 (PVSELITkAVAASKE).
  Evidence (PMID 30517763; Homo sapiens, MDA-MB-231 cell): ITCH interacts with and ubiquitinates linker histone H1.2 at K46. ITCH biochemically competes with RNF168 and RNF8 to polyubiquitinate histone H1.2. The results indicated that ITCH-mediated K46-Ubn is essential for the binding of histone H1.2 to chromatin.
- PRKDC (DNA-dependent protein kinase catalytic subunit) down-regulates the activity of H1-2 by phosphorylation at Thr146 (KKAAGGAtPKKSAKK).
  Evidence (PMID 22249259; Homo sapiens, U2-OS cell; done): Similarly, DNA-PK-mediated phosphorylation of H1.2 at T146 enhances p53 transcriptional activity by impeding H1.2 binding to p53 and thereby attenuating its suppressive effects on p53 transactivation.
- RNF168 (E3 ubiquitin-protein ligase RNF168) down-regulates H1-2 by polyubiquitination.
  Evidence (PMID 30517763; Homo sapiens, MDA-MB-231 cell): ITCH biochemically antagonized RNF168 and RNF8 in polyubiquitination of histone H1.2 ITCH interacts with and ubiquitinates linker histone H1.2 at K46. ITCH biochemically competes with RNF168 and RNF8 to polyubiquitinate histone H1.2. Both RNF168 and RNF8 elicited higher Ubn levels of K46R-H1.2 compared to WT-H1.2, suggesting that Ubn of H1.2 by both E3 ligases occurs at a site apart from K46.
- RNF8 (E3 ubiquitin-protein ligase RNF8) down-regulates H1-2 by polyubiquitination.
  Evidence (PMID 30517763; Homo sapiens, MDA-MB-231 cell): ITCH interacts with and ubiquitinates linker histone H1.2 at K46. ITCH biochemically competes with RNF168 and RNF8 to polyubiquitinate histone H1.2.